A KEGG ortholog group

Pathways:
- Synaptic vesicle cycle (map04721)
- Insulin secretion (map04911)

Diseases:
- Early infantile epileptic encephalopathy (H00606)

Functional classification:
- KEGG Orthology (KO) > Brite Hierarchies > Protein families: genetic information processing > Membrane trafficking
- Membrane trafficking > SNARE > SNAP-25 (Qb,c) > SNAP-25

The ortholog described above: synaptosomal-associated protein 25
KEGG ortholog K18211
Symbol: SNAP25

Genes in model organisms:
- Homo sapiens (human): SNAP25
- Mus musculus (house mouse): Snap25
- Drosophila melanogaster (fruit fly): Snap25, Snap24
- Caenorhabditis elegans (nematode): ric-4
- Arabidopsis thaliana (thale cress): SNAP30, SNAP33
- Rattus norvegicus (rat): Snap25
- Danio rerio (zebrafish): snap25b, snap25a, zgc:101731
- Oryza sativa japonica (Japanese rice): 4329226, 4329538

References:
- Hodel A. SNAP-25. Int J Biochem Cell Biol 30:1069-73 (1998) PMID:9785471
- Bark IC and Wilson MC. Human cDNA clones encoding two different isoforms of the nerve terminal protein SNAP-25. Gene 139:291-2 (1994) PMID:8112622
